Organism: Pseudomonas aeruginosa PAO1
Source: Abasy Atlas

Repressed targets (8):
- atuD (PA2889), citronellyl-CoA dehydrogenase: strong evidence
- atuE (PA2890), isohexenylglutaconyl-CoA hydratase: strong evidence
- atuF (PA2891), geranyl-CoA carboxylase subunit alpha: strong evidence
- atuG (PA2892), short-chain dehydrogenase: strong evidence
- atuA (PA2886), hypothetical protein: strong evidence
- atuB (PA2887), citronellol catabolism dehydrogenase: strong evidence
- atuC (PA2888), geranyl-CoA carboxylase subunit beta: strong evidence
- atuH (PA2893), long-chain-acyl-CoA synthetase: strong evidence

Regulon: atuR regulon
Regulator gene: PA2885, atu genes repressor
